Source: MiMeDB, the Microbial Metabolites Database

## Reactions (main precursor => main product)
Guanosine diphosphate => Guanosine diphosphate; source VMH

Subsystem: Transport, golgi apparatus